(CHRNA4)2:(CHRNB2)3 acetylcholine receptor signaling pathway gated by Acetylcholine, sodium transport. (Human)
Organism: Homo sapiens
Type: Gene Ontology causal activity model

Activities:
1. acetylcholine-gated monoatomic cation-selective channel activity, enabled by acetylcholine-gated channel complex (made of CHRNA4, CHRNB2) [PMID 38454578]
   sodium(1+) (located in synaptic cleft) => sodium(1+) (located in presynapse) [PMID 38454578]
   occurs in: presynaptic membrane [PMID 38454578]
   part of: acetylcholine receptor signaling pathway (part of synaptic transmission, cholinergic) [PMID 38454578]
   small-molecule activator (+): acetylcholine (located in synaptic cleft)
Other statements:
- synaptic cleft

Gene products: CHRNA4, CHRNB2